SARAF (transmembrane protein 66)
Signalling relations curated in SPIKE. Organism: Homo sapiens.

- Interacts with: RIBC2 (Y2H) [PMID 16169070]; ABCD4 (Y2H) [PMID 16169070, 17145710]; SAT1 (Y2H) [PMID 16169070, 17145710]; IFIT5 (Y2H) [PMID 16169070, 17145710]; SNX15 (Y2H) [PMID 16169070, 17145710]